Text mining of the figure suggests these Homo sapiens genes: MT-TA, MTOR, SIRT1, FGF21, ATF4, TF

Caption: Core nutrient-sensing pathways engaged by dietary restriction. Dietary restriction (DR) alters nutrient and energy availability, including reduced glucose and amino acid supply, increased AMP/ATP ratios, and elevated NAD+/NADH balance. These primary metabolic cues activate conserved nutrient-sensing pathways. Reduced insulin and insulin-like growth factor 1 (IGF-1) signaling suppresses the phosphoinositide 3-kinase (PI3K)–protein kinase B (AKT) pathway, while energy stress activates AMP-activated protein kinase (AMPK). Together with amino acid limitation, these signals converge on the tuberous sclerosis complex (TSC) to inhibit mTORC. Amino acid deprivation also activates general control nonderepressible 2 (GCN2), leading to phosphorylation of eukaryotic initiation factor 2α (eIF2α) and induction of activating transcription factor 4 (ATF4). mTORC1 inhibition suppresses ribosomal protein S6 kinase 1 (S6K1) and eukaryotic translation initiation factor 4E-binding protein 2 (4E-BP2), reducing protein synthesis and ribosomal biogenesis while promoting autophagy. In parallel, increased NAD+ activates sirtuin 1 (SIRT1), which cooperates with AMPK to regulate Forkhead box O (FOXO), peroxisome proliferator-activated receptor gamma coactivator 1-alpha (PGC-1α), nuclear respiratory factors (NRFs), and peroxisome proliferator-activated receptors (PPARs). These integrated pathways enhance proteostasis, autophagy and mitophagy, mitochondrial function, and stress resistance, while limiting cellular senescence, ultimately contributing to extended healthspan and lifespan
Paper: Molecular mechanisms underlying the lifespan and healthspan benefits of dietary restriction across species. Jialin Fan, et al. Front Genet. 2026 Jan 30;17(NA). PMC12900492, F2
Pathway figure: Core nutrient-sensing pathways engaged by dietary restriction
